Pathway figure: High Throughput Screening for Small Molecule Enhancers of the Interferon Signaling Pathway to Drive Next-Generation Antiviral Drug Discovery
Paper: High Throughput Screening for Small Molecule Enhancers of the Interferon Signaling Pathway to Drive Next-Generation Antiviral Drug Discovery. Dhara A. Patel, et al. PLoS One. 2012;7(5):e36594. PMC3344904, F1
Possible Homo sapiens genes, matched automatically to the figure's text: TYK2, IFNAR1, JAK1, IFNAR2, STAT2, STAT1, IRF9

Caption: Type I IFN signaling starts by activation of the IFN-α/β receptor (IFNAR) and subsequent activation of the IFNAR1-associated TYK2 and IFNAR2-associated JAK1, with consequent recruitment of STAT2. Phosphorylation of STAT2 enables reruitment of STAT1 and release of the phosphorylated STAT1-STAT2 heterodimer bound to IRF-9. This complex binds to the IFN stimulated response element (ISRE) and in concert with recruited transcriptional co-activators such as p300/CBP then drives IFN-stimulated gene (ISG) transcription.
